Pathway: UMP biosynthesis via salvage pathway
Organism: Paraburkholderia xenovorans (strain LB400)

Class: Pyrimidine metabolism

Sub-pathway: UMP from uracil
Step 1 of 1: Uracil phosphoribosyltransferase, gene upp (Bxeno_A1186), UniProt Q142L5, EC 2.4.2.9
  UMP + diphosphate = 5-phospho-alpha-D-ribose 1-diphosphate + uracil [RHEA:13017]
  Cofactors: Mg(2+)
  Regulation: Allosterically activated by GTP.
  Function: Catalyzes the conversion of uracil and 5-phospho-alpha-D-ribose 1-diphosphate (PRPP) to UMP and diphosphate.
  Evidence for the pathway: by sequence model
